RSPH4A (Homo sapiens): relations recorded in Comparative Toxicogenomics Database
Pathway Commons computed the links between genes from records about chemicals. Many just mean that two genes share a chemical or a treatment in the cited papers.

RSPH4A has its expression controlled by PPARA [PMID 19710929].
RSPH4A is affected by CGP 52608 [PMID 28238834]; aristolochic acid A [PMID 33212167]; methotrexate [PMID 24449571]; niclosamide [PMID 36318118]; pirinixic acid [PMID 19710929]; propanal [PMID 26079696]; rotenone [PMID 29955902]; silicon dioxide [PMID 25895662]; valproic acid [PMID 23179753, 28001369].
RSPH4A is in a complex with RORA.